trehalose biosynthesis I in Zea mays
Subsystem of Published model iRS1563, a genome-scale metabolic model of Zea mays. It holds 1 reaction and 2 genes.
The model file names no subsystems; reactions are grouped by the subsystem or pathway that their identifiers have in BiGG, VMH, KEGG or MetaCyc, so a group may be only a fragment of its pathway.

- UDP + H+ + alpha,alpha'-Trehalose 6-phosphate → UDP-glucose + D-Glucose 6-phosphate in the cytoplasm. UDP-glucose:D-glucose-6-phosphate 1-alpha-D-glucosyltransferase, encoded by LOC100280178 or LOC103630365.